rostafuroxin
Homo sapiens, Comparative Toxicogenomics Database, MeSH C106263

Interactions in context:
- [LSS gene polymorphism co-treated with HSD3B1 gene polymorphism co-treated with ABCB1 gene polymorphism co-treated with ADD1 gene polymorphism co-treated with ADD3 gene polymorphism] affects the susceptibility to rostafuroxin (PMID 21106941)
